MNXR164513: reaction in the MetaNetX namespace

Reaction: a [protein disulfide isomerase] carrying a disulfide bond (MNXM1089733) + a protein with reduced L-cysteine residues (MNXM727801) = a [protein disulfide isomerase] with reduced L-cysteine residues (MNXM1089819) + a protein with a disulfide bond (MNXM727799)
Mass and charge balanced.
Compounds:
- a [protein disulfide isomerase] carrying a disulfide bond (MNXM1089733; metacycM:Disulfide-Isomerase-with-Disulfide-Bond), C10H12N4O4S2*4, charge 0, SMILES [*]N[C@H]1CSSC[C@@H](C([*])=O)NC(=O)[C@H]([*])NC(=O)[C@H]([*])NC1=O
- a protein with reduced L-cysteine residues (MNXM727801; metacycM:Protein-Red-Disulfides), C6H11N3O2S2*3, charge 0, SMILES [*]N[C@@H](CS)C(=O)N[*]N[C@@H](CS)C([*])=O
- a [protein disulfide isomerase] with reduced L-cysteine residues (MNXM1089819; metacycM:Reduced-Disulfide-Isomerases), C10H14N4O4S2*4, charge 0, SMILES [*]N[C@@H](CS)C(=O)N[C@@H]([*])C(=O)N[C@@H]([*])C(=O)N[C@@H](CS)C([*])=O
- a protein with a disulfide bond (MNXM727799; metacycM:Protein-Ox-Disulfides), C6H9N3O2S2*3, charge 0, SMILES [*]N[C@H]1CSSC[C@@H](C([*])=O)N[*]NC1=O

The same reaction in each source database:
- MetaCyc RXN-19952: a [protein disulfide isomerase] carrying a disulfide bond + a protein with reduced L-cysteine residues => a [protein disulfide isomerase] with reduced L-cysteine residues + a protein with a disulfide bond
